# Mandibulofacial dysostosis with microcephaly
KEGG disease H01838
Also called: Mandibulofacial dysostosis, Guion-Almeida type
Category: Congenital malformation

Mandibulofacial dysostosis with microcephaly (MFDM) is a rare autosomal dominant congenital anomaly syndrome. Affected patients have been primarily described as presenting with microcephaly, midface hypoplasia, micrognathia, characteristic external ear abnormalities, and significant global developmental delay. In addition, several affected individuals have also presented with delayed brain myelination and abnormal white matter on magnetic resonance imaging (MRI), choanal and aural atresia, cleft palate, congenital heart defects, bilateral hearing loss, cryptorchidism, proximally placed thumbs, and expressive language delay. Haploinsufficiency of a spliceosomal GTPase, EFTUD2, is responsible.

## Genes
  EFTUD2 (elongation factor Tu GTP binding domain containing 2)

## Pathways
  Spliceosome (hsa03040)

## Classification
  Human diseases in ICD-11 classification > 20 Developmental anomalies > Multiple developmental anomalies or syndromes > LD2F  Syndromes with multiple structural anomalies, without predominant body system involvement

## Cross-references
  ICD-11: LD2F.16
  OMIM: 610536

## References
  Guion-Almeida ML et al. A new syndrome with growth and mental retardation, mandibulofacial dysostosis, microcephaly, and cleft palate. Clin Dysmorphol 15:171-4 (2006) doi:10.1097/01.mcd.0000220603.09661.7e
  Gandomi SK et al. Array-CGH is an effective first-tier diagnostic test for EFTUD2-associated congenital mandibulofacial dysostosis with microcephaly. Clin Genet 87:80-4 (2015) doi:10.1111/cge.12328
  Matsuo M et al. Mandibulofacial dysostosis with microcephaly: A case presenting with seizures. Brain Dev 39:177-181 (2017) doi:10.1016/j.braindev.2016.08.008
  Lines MA et al. Haploinsufficiency of a spliceosomal GTPase encoded by EFTUD2 causes mandibulofacial dysostosis with microcephaly. Am J Hum Genet 90:369-77 (2012) doi:10.1016/j.ajhg.2011.12.023
